Organism: Homo sapiens

Regulation collected from pathway and interaction resources:
- GRK2 (G protein-coupled receptor kinase 2) acts on [this gene product] [PhosphoSite; PMID 29551601, 30419287]
- DBH+SLC18A1 complex acts on [this gene product] [CellChatDB, CellPhoneDB; PMID 29733063]
- DBH+SLC18A2 complex acts on [this gene product] [CellChatDB, CellPhoneDB; PMID 29733063]
- DBH+SLC6A2 complex acts on [this gene product] [CellChatDB, CellPhoneDB; PMID 29733063]
- PNMT+SLC18A1 complex acts on [this gene product] [CellChatDB, CellPhoneDB; PMID 29733063]
- PNMT+SLC18A2 complex acts on [this gene product] [CellChatDB, CellPhoneDB; PMID 29733063]
- Signalling regulators without a cited paper, each activates [this gene product]: DBH [HPMR, Wang]
- Signalling regulators without a cited paper, each acts on [this gene product]: PNMT [CellPhoneDB]; PRKCA [PhosphoSite]
- AR (Androgen receptor) induces transcription of [this gene product] [ExTRI, HTRIdb; PMID 16964290, 20610535]
- 439260 acts on [this gene product] [Guide2Pharma; PMID 7651358, 8564227]
- 5816 acts on [this gene product] [Guide2Pharma; PMID 7651358, 8564227]
- Phosphorylation at Ser300 by GRK2 [PhosphoSite]; PRKCA [PhosphoSite]
- Phosphorylation at Ser323 by GRK2 [PhosphoSite]; PRKCA [PhosphoSite]
- Phosphorylation at Ser332 by GRK2 [PhosphoSite]; PRKCA [PhosphoSite]
- Phosphorylation at Ser334 by GRK2 [PhosphoSite]; PRKCA [PhosphoSite]
- Phosphorylation at Ser516 by GRK2 [PhosphoSite]; PRKCA [PhosphoSite]
- Phosphorylation at Ser518 by GRK2 [PhosphoSite]; PRKCA [PhosphoSite]
- Binding partners, no direction known: [this gene product] [HINT, IntAct; PMID 14645668, 26617989, 27382054]; FLNC [HPRD, SPIKE; PMID 15525470, 17145710]; SCRIB [HINT, IntAct; PMID 24550280, 26617989, 27382054]; SCRIB [HINT, IntAct; PMID 24550280, 26617989, 27382054]; SNTA1 [HINT, HPRD, InnateDB, IntAct; PMID 15123239, 16533813, 18468998, 26617989, 27382054]; SNTB1 [HINT, HPRD; PMID 18468998, 27382054, 16533813]; SNTB2 [HINT, HPRD, IntAct; PMID 16533813, 18468998, 27382054]

Intercellular roles and location: cell surface, extracellular, intracellular, plasma membrane, plasma membrane transmembrane, receptor, transmembrane

Target: ADRA1D
Identifier: P25100
Protein name: Alpha-1D adrenergic receptor